Organism: Homo sapiens
Source: miRTarBase
Content: experimentally tested microRNA to target interactions; genes are those of the organism named

Weak evidence from HITS-CLIP, PMID 19536157 (19):
ARPC4 CENPH DNAJC9 GEN1 KCNJ6 MARK4 NCKAP1 NR4A2 PRKCH PTGIS SAMD15 SCN7A SPC24 SYNJ2BP TMEM131L TSKU URM1 ZNF292 ZNF449

Weak evidence from HITS-CLIP, PMID 21572407 (2):
- STARD8 (StAR related lipid transfer domain containing 8)
- STAM (signal transducing adaptor molecule)

Weak evidence from HITS-CLIP, PMID 23313552 (40):
- PRECSIT (p53 regulated carcinoma associated Stat3 activating long intergenic non-protein coding transcript)
- MAGI3 (membrane associated guanylate kinase, WW and PDZ domain containing 3)
- SOAT1 (sterol O-acyltransferase 1)
- CRAMP1 (cramped chromatin regulator 1)
- EMP2 (epithelial membrane protein 2)
- RNF207 (ring finger protein 207)
- TNPO3 (transportin 3)
- TAF8 (TATA-box binding protein associated factor 8)
- CD300LG (CD300 molecule like family member g)
- KIF5B (kinesin family member 5B)
- OTUD7B (OTU deubiquitinase 7B)
- SLC10A6 (solute carrier family 10 member 6)
- PLAAT3 (phospholipase A and acyltransferase 3)
- ZNF552 (zinc finger protein 552)
- ARL6IP1 (ARL6 interacting reticulophagy regulator 1)
- IREB2 (iron responsive element binding protein 2)
- MYOM2 (myomesin 2)
- ZNF528 (zinc finger protein 528)
- NLRC3 (NLR family CARD domain containing 3)
- ZNF99 (zinc finger protein 99)
- RBM28 (RNA binding motif protein 28)
- RSRC1 (arginine and serine rich coiled-coil 1)
- RDH13 (retinol dehydrogenase 13)
- ZSCAN22 (zinc finger and SCAN domain containing 22)
- LAX1 (lymphocyte transmembrane adaptor 1)
- NOA1 (nitric oxide associated 1)
- ELAPOR1 (endosome-lysosome associated apoptosis and autophagy regulator 1)
- CCDC80 (coiled-coil domain containing 80)
- EXOSC6 (exosome component 6)
- ALG1 (ALG1 chitobiosyldiphosphodolichol beta-mannosyltransferase)
- ARSB (arylsulfatase B)
- SMU1 (SMU1 DNA replication regulator and spliceosomal factor)
- SCUBE3 (signal peptide, CUB domain and EGF like domain containing 3)
- MYO10 (myosin X)
- ETV3 (ETS variant transcription factor 3)
- DNAJC28 (DnaJ heat shock protein family (Hsp40) member C28)
- SLC16A6 (solute carrier family 16 member 6)
- FOXJ3 (forkhead box J3)
- ZNF70 (zinc finger protein 70)
- FBXO25 (F-box protein 25)

Weak evidence from HITS-CLIP, PMID 23824327 (30):
- FREM2 (FRAS1 related extracellular matrix 2)
- PLXDC2 (plexin domain containing 2)
- RORB (RAR related orphan receptor B)
- FZD9 (frizzled class receptor 9)
- DHX36 (DEAH-box helicase 36)
- KIF1C (kinesin family member 1C)
- PDZD4 (PDZ domain containing 4)
- CFAP97D1 (CFAP97 domain containing 1)
- SYT11 (synaptotagmin 11)
- CALHM5 (calcium homeostasis modulator family member 5)
- TTC28 (tetratricopeptide repeat domain 28)
- NBPF3 (NBPF member 3)
- HOXA13 (homeobox A13)
- AKAIN1 (A-kinase anchor inhibitor 1)
- ARRDC3 (arrestin domain containing 3)
- GXYLT1 (glucoside xylosyltransferase 1)
- EPB41L3 (erythrocyte membrane protein band 4.1 like 3)
- PTK6 (protein tyrosine kinase 6)
- S1PR1 (sphingosine-1-phosphate receptor 1)
- RAD51 (RAD51 recombinase)
- HASPIN (histone H3 associated protein kinase)
- TNFRSF13C (TNF receptor superfamily member 13C)
- DRC2 (dynein regulatory complex subunit 2)
- VPS8 (VPS8 subunit of CORVET complex)
- TBC1D25 (TBC1 domain family member 25)
- WDR73 (WD repeat domain 73)
- PKHD1L1 (PKHD1 like 1)
- SLC44A1 (solute carrier family 44 member 1)
- SLC38A9 (solute carrier family 38 member 9)
- SEC63 (SEC63 protein translocation regulator)

Weak evidence from HITS-CLIP, PMID 27418678 (2):
- PTCHD1 (patched domain containing 1)
- ZNF268 (zinc finger protein 268)

Weak evidence from PAR-CLIP, PMID 20371350 (1):
RREB1

Weak evidence from PAR-CLIP, PMID 21572407 (6):
ZNF136 CRTC1 FABP2 NT5DC3 MCM4 MXD1

Weak evidence from PAR-CLIP, PMID 22012620 (4):
- ELP3 (elongator acetyltransferase complex subunit 3)
- GFPT2 (glutamine--fructose-6-phosphate transaminase 2)
- WAPL (WAPL cohesin release factor)
- ZNF675 (zinc finger protein 675)

Weak evidence from PAR-CLIP, PMID 22100165 (1):
ZNRF2

Weak evidence from PAR-CLIP, PMID 22291592 (1):
- EPGN (epithelial mitogen)

Weak evidence from PAR-CLIP, PMID 23446348 (7):
BCKDK DNAJC24 EMC7 KPNA4 OPN5 SNX22 ZNF345

Weak evidence from PAR-CLIP, PMID 23592263 (2):
KIF2C FLYWCH2

Weak evidence from PAR-CLIP, PMID 24398324 (1):
- DNAJB9 (DnaJ heat shock protein family (Hsp40) member B9)

Weak evidence from PAR-CLIP, PMID 27292025 (39):
- ADA2 (adenosine deaminase 2)
- AGAP9 (ArfGAP with GTPase domain, ankyrin repeat and PH domain 9)
- APOL6 (apolipoprotein L6)
- ATP5MC3 (ATP synthase membrane subunit c locus 3)
- ATP6V0A2 (ATPase H+ transporting V0 subunit a2)
- BSND (barttin CLCNK type accessory subunit beta)
- C1GALT1C1 (C1GALT1 specific chaperone 1)
- CEP43 (centrosomal protein 43)
- CLCC1 (chloride channel CLIC like 1)
- CTH (cystathionine gamma-lyase)
- DPPA4 (developmental pluripotency associated 4)
- EPHA6 (EPH receptor A6)
- FAT3 (FAT atypical cadherin 3)
- FKBP5 (FKBP prolyl isomerase 5)
- KDELR1 (KDEL endoplasmic reticulum protein retention receptor 1)
- KIAA0513 (KIAA0513)
- LETM1 (leucine zipper and EF-hand containing transmembrane protein 1)
- LZIC (leucine zipper and CTNNBIP1 domain containing)
- MON2 (MON2 regulator of endosome-to-Golgi trafficking)
- OTULIN (OTU deubiquitinase with linear linkage specificity)
- PADI4 (peptidyl arginine deiminase 4)
- POU2F3 (POU class 2 homeobox 3)
- PROSER2 (proline and serine rich 2)
- PSD4 (pleckstrin and Sec7 domain containing 4)
- PTCD2 (pentatricopeptide repeat domain 2)
- PTPRB (protein tyrosine phosphatase receptor type B)
- QPCTL (glutaminyl-peptide cyclotransferase like)
- RBM48 (RNA binding motif protein 48)
- RGS9BP (regulator of G protein signaling 9 binding protein)
- RIPPLY3 (ripply transcriptional repressor 3)
- RMDN1 (regulator of microtubule dynamics 1)
- RPL12 (ribosomal protein L12)
- SAMD5 (sterile alpha motif domain containing 5)
- TMEM250 (transmembrane protein 250)
- TPGS1 (tubulin polyglutamylase complex subunit 1)
- WDR76 (WD repeat domain 76)
- ZMAT2 (zinc finger matrin-type 2)
- ZNF124 (zinc finger protein 124)
- ZNF660 (zinc finger protein 660)

microRNA: hsa-miR-3675-3p
